Pathway figure: Cell signaling pathway through which DD complex elicits a balance between survival and programmed cell death
Paper: Structural insights of homotypic interaction domains in the ligand-receptor signal transduction of tumor necrosis factor (TNF). Young-Hoon Park, et al. BMB Rep. 2016 Mar 31;49(3):159-166. PMC4915230, F1
Text mining of the figure suggests these Homo sapiens genes: TNF, TAB2, TAB3, TRADD, RIPK1, CYLD, TRAF2, RIPK3, FADD

Caption: Cell signaling pathway through which DD complex elicits a balance between survival and programmed cell death .
